Organism: Homo sapiens
Source: CollecTRI2
Regulator class: other regulator or complex
Content: signed links from curated resources and from text mining of abstracts (ExTRI2); counts in brackets are statements of an increase or a decrease

Activated targets (1):
- LGALS9 (galectin 9): GOA; PMID 25754930

Regulator: TLR3 (toll like receptor 3)
